Klc1: innate immunity interactions
Curated in InnateDB. Organism: Mus musculus.

- Klc1 physically associates with App (physical association). coimmunoprecipitation, PMID 12893827
- Klc1 physically associates with Mapk8ip1 (Jip1) (physical association). pull down, PMID 12893827
- Mapk8ip1 (Jip1) physically associates with both Klc1 and App (physical association). pull down, epithelial cell, embryonic kidney cell line, PMID 12893827
- Mapk8ip2 (Jip2) physically associates with Klc1 (physical association). anti tag coimmunoprecipitation, epithelial cell, embryonic kidney cell line, PMID 12893827
- Mapk8ip3 (Jip3) physically associates with Klc1 (physical association). anti tag coimmunoprecipitation, epithelial cell, embryonic kidney cell line, PMID 12893827